Reaction catalysed:
- 3-geranyl-3-[(Z)-2-isocyanoethenyl]-1H-indole = hapalindole U
Rhea reactions: 3-geranyl-3-[(Z)-2-isocyanoethenyl]-1H-indole = hapalindole U (RHEA:79303)

This is EC 5.5.1.36, hapalindole U synthase.
Class: Isomerases (EC 5.-.-.-) > Intramolecular lyases (EC 5.5.-.-) > Intramolecular lyases (EC 5.5.1.-)
Comments:
- Requires Ca(2+).
- The enzyme, which belongs to the Stig cyclases, has been characterized from multiple species of the cyanobacterial genera Fischerella and Westiellopsis.
- Stig cyclases catalyze a three step process including a Cope rearrangement, 6-exo-trig cyclization and electrophilic aromatic substitution.
- The enzyme is a heterodimer of two different proteins (AmbU1 and AmbU4). On their own, AmbU1 catalyzes a different reaction, producing 12-epi-hapalindole U (cf. EC 5.5.1.32) while AmbU4 appears to be inactive.
- Formation of hapalindole U leads to the biosynthesis of additional terpenoid indole alkaloids such as hapalindole G, ambiguine H, and ambiguine A.
